BTN3A3: innate immunity interactions
Curated in InnateDB. Organism: Homo sapiens.

BTN3A3 interacts with PRDM1 (physical association; BTN3A3 dna). chromatin immunoprecipitation assay, B cell, plasmacytoma cell line, PMID 20421211; electrophoretic mobility supershift assay, fibroblast, kidney, PMID 20421211
IRF1 interacts with BTN3A3 (physical association; BTN3A3 dna). chromatin immunoprecipitation assay, B cell, plasmacytoma cell line, PMID 20421211